Pathway: L-valine biosynthesis
Organism: Methylobacterium radiotolerans (strain ATCC 27329 / DSM 1819 / JCM 2831 / NBRC 15690 / NCIMB 10815 / 0-1)

Class: Amino-acid biosynthesis

Sub-pathway: L-valine from pyruvate
Step 2 of 4: Ketol-acid reductoisomerase (NADP(+)), gene ilvC (Mrad2831_5327), UniProt B1LXF3, EC 1.1.1.86
  (2R)-2,3-dihydroxy-3-methylbutanoate + NADP(+) = (2S)-2-acetolactate + NADPH + H(+) [RHEA:22068]
  (2R,3R)-2,3-dihydroxy-3-methylpentanoate + NADP(+) = (S)-2-ethyl-2-hydroxy-3-oxobutanoate + NADPH + H(+) [RHEA:13493]
  Cofactors: Mg(2+)
  Function: Involved in the biosynthesis of branched-chain amino acids (BCAA). Catalyzes an alkyl-migration followed by a ketol-acid reduction of (S)-2-acetolactate (S2AL) to yield (R)-2,3-dihydroxy-isovalerate. In the isomerase reaction, S2AL is rearranged via a Mg-dependent methyl migration to produce 3-hydroxy-3-methyl-2-ketobutyrate (HMKB). In the reductase reaction, this 2-ketoacid undergoes a metal-dependent reduction by NADPH to yield (R)-2,3-dihydroxy-isovalerate.
  Evidence for the pathway: by sequence model
